ACBP2, acyl-CoA binding protein 2 (Arabidopsis thaliana)
========================================================

Lipid-related gene in the LIPID MAPS Proteome Database (LMP009776). Gene ID 828891. UniProt Q9STP8.

Synonyms: acyl-CoA binding protein 2; ACYL-COA BINDING PROTEIN ACBP2; T27E11.20; T27E11_20
Alternate names: acyl-CoA binding protein 2
Summary: Encodes acyl-CoA-binding protein with ankyrin repeats
Function: Binds medium- and long-chain acyl-CoA esters with very high affinity. Can interact in vitro with palmitoyl-CoA, but not with oleoyl-CoA. Binds to lead ions (Pb). May function as an intracellular carrier of acyl-CoA esters. Required for proper phospholipid and, to a lower extent, galactolipid composition. {ECO:0000269 PubMed:11202434, ECO:0000269 PubMed:15604682, ECO:0000269 PubMed:18182029, ECO:0000269 Ref.2}.
Induction: In roots by lead. {ECO:0000269 PubMed:18182029}.
Similarity: Belongs to the ACBP family. {ECO:0000305}.
Similarity: Contains 1 ACB (acyl-CoA-binding) domain. {ECO:0000255 PROSITE-ProRule:PRU00573}.
Similarity: Contains 2 ANK repeats. {ECO:0000255 PROSITE- ProRule:PRU00023}.
Subcellular Location: Cell membrane; Single-pass membrane protein. Endoplasmic reticulum membrane; Single-pass membrane protein. Peroxisome membrane; Single-pass membrane protein.
Subunit: Interacts (via ankyrin repeats) with HIPP26 and the ethylene-responsive element-binding proteins RAP2-3/EBP and RAP2- 12. Interacts with CSE. {ECO:0000269 PubMed:15159625, ECO:0000269 PubMed:18823312, ECO:0000269 PubMed:20345607, ECO:0000269 PubMed:22020282}.
Tissue Specificity: Mostly expressed in roots and flowers, and, to a lower extent, in stems, pods and leaves (at protein level). {ECO:0000269 PubMed:11202434, ECO:0000269 Ref.2}.
GO function: fatty-acyl-CoA binding (IDA); lead ion binding (IDA); lipid binding (IEA)
GO process: lipid transport (TAS); response to lead ion (IEP)
GO component: endoplasmic reticulum (IDA); glyoxysome (IDA); integral component of membrane (IEA); plasma membrane (IDA)
Domains: Acyl-CoA-binding protein, ACBP; Ankyrin repeat; Ankyrin repeat-containing domain; FERM/acyl-CoA-binding protein, 3-helical bundle